a (2E)-5-methylhex-2-enoyl-[acp] (cpd48529) in ModelSEED biochemistry

formula C21H36N3O9PR2S, charge 0; SMILES *[NH2+][C@@H](COP(=O)([O-])OCC(C)(C)[C@@H](O)C(=O)NCCC(=O)NCCSC(=O)/C=C/CC(C)C)C(*)=O

MetaCyc 5-Methylhexenoyl-ACP

Formed in:
- NADP + a 5-methylhexanoyl-[acp] <=> NADPH + H+ + a (2E)-5-methylhex-2-enoyl-[acp] (rxn57512)
- a (3R)-3-hydroxy-5-methylhexanoyl-[acp] <=> H2O + a (2E)-5-methylhex-2-enoyl-[acp] (rxn57848)
- NAD + a 5-methylhexanoyl-[acp] <=> NADH + H+ + a (2E)-5-methylhex-2-enoyl-[acp] (rxn58127)